TRA2B: innate immunity interactions
Curated in InnateDB. Organism: Homo sapiens.

EED physically associates with TRA2B (physical association). anti bait coimmunoprecipitation, epithelial cell, prostate gland, PMID 24457600